Reaction: NADH (MNXM10) + decanal (MNXM7260) = (1R,2S,4R)-neodihydrocarveol (MNXM4156) + NAD(+) (MNXM8)
Not balanced or not checked.
Compounds:
- NADH (MNXM10; chebi:57945), C21H27N7O14P2, charge -2, SMILES NC(=O)C1=CN([C@@H]2O[C@H](COP(=O)([O-])OP(=O)([O-])OC[C@H]3O[C@@H](N4C=NC5=C4N=CN=C5N)[C@H](O)[C@@H]3O)[C@@H](O)[C@H]2O)C=CC1
- decanal (MNXM7260; chebi:31457), C10H20O, charge 0, SMILES CCCCCCCCCC=O
- (1R,2S,4R)-neodihydrocarveol (MNXM4156; chebi:152), C10H18O, charge 0, SMILES C=C(C)[C@@H]1CC[C@@H](C)[C@@H](O)C1
- NAD(+) (MNXM8; chebi:57540), C21H26N7O14P2, charge -1, SMILES NC(=O)C1=CC=C[N+]([C@@H]2O[C@H](COP(=O)([O-])OP(=O)([O-])OC[C@H]3O[C@@H](N4C=NC5=C4N=CN=C5N)[C@H](O)[C@@H]3O)[C@@H](O)[C@H]2O)=C1

The same reaction in each source database:
- ModelSEED: NAD + 3 H+ + (1R,2S,4R)-Neo-dihydrocarveol = NADH + Decanal

Names: alcohol dehydrogenase [NAD(P)+]; ALCOHOL-DEHYDROGENASE-NADP+-RXN.c.metaexp.CPD-10030_CPD-8490_NAD_NADH; alcohol dehydrogenase [NAD(P)]; alcohol:NAD(P)+ oxidoreductase; aldehyde reductase (NADPH/NADH); retinal reductase; alcohol dehydrogenase [NAD(P)(+)]
EC numbers: 1.1.1.71 (alcohol dehydrogenase [NAD(P)(+)])
Source identifiers: ModelSEED rxn35789
MetaNetX MNXR181125
